Enzyme: lipid IVA palmitoyltransferase
EC 2.3.1.251
Class: Transferases > Acyltransferases > Transferring groups other than aminoacyl groups
Systematic name: 1-palmitoyl-2-acyl-sn-glycero-3-phosphocholine:lipid-IVA palmitoyltransferase
Also called: PagP; crcA (gene name)

[Reaction]
  (1) 1-palmitoyl-2-acyl-sn-glycero-3-phosphocholine + hexa-acyl lipid A = 2-acyl-sn-glycero-3-phosphocholine + hepta-acyl lipid A
  (2) 1-palmitoyl-2-acyl-sn-glycero-3-phosphocholine + lipid IIA = 2-acyl-sn-glycero-3-phosphocholine + lipid IIB
  (3) 1-palmitoyl-2-acyl-sn-glycero-3-phosphocholine + lipid IVA = 2-acyl-sn-glycero-3-phosphocholine + lipid IVB

[Reactions in KEGG]
  Palmitoylphosphatidylcholine + Deacyl-lipid IVA <=> 2-Acyl-sn-glycero-3-phosphocholine + Deacyl-lipid IVB (R12200)
  Palmitoylphosphatidylcholine + KDO2-lipid A <=> 2-Acyl-sn-glycero-3-phosphocholine + C16-KDO2-lipid A (R12211)
  Palmitoylphosphatidylcholine + Hexa-acyl lipid A in lipopolysaccharide <=> 2-Acyl-sn-glycero-3-phosphocholine + Hepta-acyl lipid A in lipopolysaccharide (R11223)
  Palmitoylphosphatidylcholine + Lipid IIA <=> 2-Acyl-sn-glycero-3-phosphocholine + Lipid IIB (R12206)
  Palmitoylphosphatidylcholine + 2,3,2'3'-Tetrakis(3-hydroxytetradecanoyl)-D-glucosaminyl-1,6-beta-D-glucosamine 1,4'-bisphosphate <=> 2-Acyl-sn-glycero-3-phosphocholine + Lipid IVB (R12187)

[Substrates]
  1-palmitoyl-2-acyl-sn-glycero-3-phosphocholine; hexa-acyl lipid A; lipid IIA; lipid IVA

[Products]
  2-acyl-sn-glycero-3-phosphocholine; hepta-acyl lipid A; lipid IIB; lipid IVB

[Pathways]
  Lipopolysaccharide biosynthesis (map00540)

[Comment]
  Isolated from the bacteria Escherichia coli and Salmonella typhimurium. The enzyme prefers phosphatidylcholine with a palmitoyl group at the sn-1 position and palmitoyl or stearoyl groups at the sn-2 position. There is some activity with corresponding phosphatidylserines but only weak activity with other diacylphosphatidyl compounds. The enzyme also acts on Kdo-(2->4)-Kdo-(2->6)-lipid IVA.

[Orthologs]
  lipid IVA palmitoyltransferase (pagP, crcA, K12973): E. coli pagP

[History]
  EC 2.3.1.251 created 2015

[References]
  Bishop RE et al. Transfer of palmitate from phospholipids to lipid A in outer membranes of gram-negative bacteria. EMBO J 19:5071-80 (2000) PMID:11013210
  Cuesta-Seijo JA et al. PagP crystallized from SDS/cosolvent reveals the route for phospholipid access to the hydrocarbon ruler. Structure 18:1210-9 (2010) PMID:20826347
